Regulon: YcxD regulon
Species: Bacillus pumilus SAFR-032
Database: RegPrecise 3
Biological process: Multidrug efflux
Regulator family: GntR/MocR
Regulator locus tag: BPUM_0326
Regulog: YcxD - Bacillales
Regulator type: Transcription factor
Size: 1 genes in 1 operons
Method: comparative genomics reconstruction; positions are relative to the first gene's start codon

Regulated operons:
Operon ycxC
  Site: CCTTGTACC-(0)-GGTACAGAT-(12)-TATTGTACA at -120 (score 12.9)
  ycxC (BPUM_0325): DMT superfamily drug/metabolite transporter
